Pathway: 1,6-anhydro-N-acetylmuramate degradation
Organism: Escherichia coli O139:H28 (strain E24377A / ETEC)

Class: Amino-sugar metabolism

Member: Anhydro-N-acetylmuramic acid kinase, gene anmK (EcE24377A_1850), UniProt A7ZMA2, EC 2.7.1.170
  1,6-anhydro-N-acetyl-beta-muramate + ATP + H2O = N-acetyl-D-muramate 6-phosphate + ADP + H(+) [RHEA:24952]
  Evidence for the pathway: by sequence model
Member: N-acetylmuramic acid 6-phosphate etherase, gene murQ (EcE24377A_2714), UniProt A7ZPM8, EC 4.2.1.126
  N-acetyl-D-muramate 6-phosphate + H2O = N-acetyl-D-glucosamine 6-phosphate + (R)-lactate [RHEA:26410]
  Function: Specifically catalyzes the cleavage of the D-lactyl ether substituent of MurNAc 6-phosphate, producing GlcNAc 6-phosphate and D-lactate. Together with AnmK, is also required for the utilization of anhydro-N-acetylmuramic acid (anhMurNAc) either imported from the medium or derived from its own cell wall murein, and thus plays a role in cell wall recycling.
  Evidence for the pathway: by sequence model
